MNXR106539: acetyl-CoA:L-lysine N6-acetyltransferase

Reaction: acetyl-CoA (MNXM1104266) + L-lysine (MNXM1364268) = N(6)-acetyl-L-lysine (MNXM1574) + H(+) (MNXM1) + CoA (MNXM727276)
Mass and charge balanced.
EC numbers: 2.3.1.-; 2.3.1.306 (acetyl-CoA:lysine N(6)-acetyltransferase); 2.3.1.32 (lysine N-acetyltransferase)

The same reaction in each source database:
- KEGG R00454 (acetyl-CoA:L-lysine N6-acetyltransferase): L-Lysine + Acetyl-CoA <=> N6-Acetyl-L-lysine + CoA
- MetaCyc LYSACET-RXN: acetyl-CoA + L-lysine => N6-acetyl-L-lysine + coenzyme A + H+
- Rhea 69476: L-lysine + acetyl-CoA = N(6)-acetyl-L-lysine + CoA + H(+)
- ModelSEED rxn00316 (acetyl-CoA:L-lysine N6-acetyltransferase; R00454): Acetyl-CoA + L-Lysine = CoA + H+ + N6-Acetyl-L-lysine
- ModelSEED rxn20056 (LYSACET-RXN.c): Acetyl-CoA + L-Lysine = CoA + H+ + N6-acetyl-L-lysine
